Nrgn (MGI:MGI:1927184)
GO-CAM causal activity model. Organism: Mus musculus.

Annotated activities:
- Nrgn has calmodulin binding [direct assay: PMID 22458599]
- Nrgn acts causally upstream of or within intracellular signal transduction [author statement supported by traceable reference: PMID 11016969]